Organism: Psychromonas ingrahamii (strain DSM 17664 / CCUG 51855 / 37)

Sub-pathway: UMP from uracil
Step 1 of 1: Uracil phosphoribosyltransferase, gene upp (Ping_1628), UniProt A1SVA9, EC 2.4.2.9
  UMP + diphosphate = 5-phospho-alpha-D-ribose 1-diphosphate + uracil [RHEA:13017]
  Cofactors: Mg(2+)
  Regulation: Allosterically activated by GTP.
  Function: Catalyzes the conversion of uracil and 5-phospho-alpha-D-ribose 1-diphosphate (PRPP) to UMP and diphosphate.
  Evidence for the pathway: by sequence model

Sub-pathway: UMP from uridine
Step 1 of 1: Uridine kinase, gene udk (Ping_1489), UniProt A1SUY9, EC 2.7.1.48
  uridine + ATP = UMP + ADP + H(+) [RHEA:16825]
  cytidine + ATP = CMP + ADP + H(+) [RHEA:24674]
  Location: Cytoplasm
  Evidence for the pathway: by sequence model

Pathway: UMP biosynthesis via salvage pathway (pyrimidine metabolism) in Psychromonas ingrahamii (strain DSM 17664 / CCUG 51855 / 37).
